Organism: Methanosarcina barkeri (strain Fusaro / DSM 804)

Member: Geranylgeranylglyceryl phosphate synthase, gene Mbar_A0675, UniProt Q46EN8, EC 2.5.1.41
  sn-glycerol 1-phosphate + (2E,6E,10E)-geranylgeranyl diphosphate = sn-3-O-(geranylgeranyl)glycerol 1-phosphate + diphosphate [RHEA:23404]
  Cofactors: Mg(2+)
  Location: Cytoplasm
  Evidence for the pathway: by sequence model
Member: Digeranylgeranylglyceryl phosphate synthase, gene Mbar_A1863, UniProt Q46BD9, EC 2.5.1.42
  sn-3-O-(geranylgeranyl)glycerol 1-phosphate + (2E,6E,10E)-geranylgeranyl diphosphate = 2,3-bis-O-(geranylgeranyl)-sn-glycerol 1-phosphate + diphosphate [RHEA:18109]
  Cofactors: Mg(2+)
  Location: Cell membrane; Multi-pass membrane protein
  Evidence for the pathway: by sequence model
Member: Digeranylgeranylglycerophospholipid reductase, gene Mbar_A3422, UniProt Q465Z7, EC 1.3.7.11
  a 2,3-bis-O-(geranylgeranyl)-sn-glycerol 1-phospholipid + 8 reduced 2[4Fe-4S]-[ferredoxin] + 16 H(+) => a 2,3-bis-O-phytanyl-sn-glycerol 1-phospholipid + 8 oxidized 2[4Fe-4S]-[ferredoxin] [RHEA:54324]
  2,3-bis-O-(geranylgeranyl)-sn-glycerol 1-phosphate + 8 reduced 2[4Fe-4S]-[ferredoxin] + 16 H(+) => 2,3-bis-O-(phytanyl)-sn-glycerol 1-phosphate + 8 oxidized 2[4Fe-4S]-[ferredoxin] [RHEA:36159]
  a 2,3-bis-O-(geranylgeranyl)-sn-glycerol 1-phospholipid + 8 AH2 => a 2,3-bis-O-phytanyl-sn-glycerol 1-phospholipid + 8 A [RHEA:64376]
  CDP-2,3-bis-O-(geranylgeranyl)-sn-glycerol + 8 AH2 => CDP-2,3-bis-O-(phytanyl)-sn-glycerol + 8 A [RHEA:84207]
  archaetidylserine + 8 AH2 => 2,3-bis-O-phytanyl-sn-glycero-3-phospho-L-serine + 8 A [RHEA:84215]
  Cofactors: FAD
  Evidence for the pathway: by sequence model
Member: CDP-archaeol synthase, gene carS (Mbar_A3516), UniProt Q465Q6, EC 2.7.7.67
  2,3-bis-O-(geranylgeranyl)-sn-glycerol 1-phosphate + CTP + H(+) = CDP-2,3-bis-O-(geranylgeranyl)-sn-glycerol + diphosphate [RHEA:25690]
  Cofactors: Mg(2+)
  Location: Cell membrane; Multi-pass membrane protein
  Function: Catalyzes the formation of CDP-2,3-bis-(O-geranylgeranyl)-sn-glycerol (CDP-archaeol) from 2,3-bis-(O-geranylgeranyl)-sn-glycerol 1-phosphate (DGGGP) and CTP. This reaction is the third ether-bond-formation step in the biosynthesis of archaeal membrane lipids.
  Evidence for the pathway: by sequence model
Member: Glycerol-1-phosphate dehydrogenase [NAD(P)+], gene egsA (Mbar_A0291), UniProt Q46FR7, EC 1.1.1.261
  sn-glycerol 1-phosphate + NAD(+) = dihydroxyacetone phosphate + NADH + H(+) [RHEA:21412]
  sn-glycerol 1-phosphate + NADP(+) = dihydroxyacetone phosphate + NADPH + H(+) [RHEA:21416]
  Cofactors: Zn(2+)
  Location: Cytoplasm
  Function: Catalyzes the NAD(P)H-dependent reduction of dihydroxyacetonephosphate (DHAP or glycerone phosphate) to glycerol 1-phosphate (G1P). The G1P thus generated is used as the glycerophosphate backbone of phospholipids in the cellular membranes of Archaea.
  Evidence for the pathway: by sequence model

Pathway: glycerophospholipid metabolism (membrane lipid metabolism) in Methanosarcina barkeri (strain Fusaro / DSM 804).
